Relations between molecules in a Homo sapiens pathway from INOH.
These relations were computed from reaction records, so a cited paper may support only one of the underlying steps. Where INOH names a whole class, such as kinases, every member is listed, tested or not.

- JAK2 changes the state of STAT3 [PMID 7510216, 7512451, 7521688, 7574495, 7722452, 8140422 and 466 more]; STAT4 [PMID 7638186, 7722452, 9153303, 9890938, 10415122, 11114383 and 16 more].
- TYK2 changes the state of STAT3 [PMID 7510216, 7512451, 7521688, 7722452, 8140422, 8626374 and 50 more]; STAT4 [PMID 7638186, 7722452, 9153303, 9890938, 10415122, 11114383 and 14 more].
- JAK2 controls phosphorylation of STAT3 [PMID 7722452, 8626374, 8631962, 8782827, 9038232, 9153303 and 435 more]; STAT4 [PMID 7638186, 7722452, 9153303, 9890938, 10415122, 11114383 and 10 more].
- TYK2 controls phosphorylation of STAT3 [PMID 7722452, 8782827, 9038232, 9153303, 10201984, 10433356 and 22 more]; STAT4 [PMID 7638186, 7722452, 9153303, 9890938, 10415122, 11114383 and 10 more].
- Found in complexes with one another: IL12RB1, JAK2, STAT3, STAT4, TYK2 [PMID 1554639, 1674604, 7638186, 7722452, 10433356, 10857556 and 18 more].
- Found in complexes with one another: IL12B, IL12RB1, JAK2, TYK2 [PMID 7527811, 9498755, 12948519, 15546391, 15561601].

Genes (6): IL12B, IL12RB1, JAK2, STAT3, STAT4, TYK2

Pathway: IL-23 signaling pathway(JAK2 TYK2 STAT3 STAT4) ( IL-23 signaling(JAK2 TYK2 STAT3 STAT4) )